Succinyl-CoA synthetase, ADP-forming

Organism: Homo sapiens

Subunits
Succinyl-CoA ligase [ADP-forming] subunit beta, mitochondrial (SUCLA2, UniProt Q9P2R7), EC 6.2.1.5. Catalyzes the ATP-dependent ligation of succinate and CoA to form succinyl-CoA.
Succinyl-CoA ligase [ADP/GDP-forming] subunit alpha, mitochondrial (SUCLG1, UniProt P53597), EC 6.2.1.4; 6.2.1.5. Catalyzes the ATP- or GTP-dependent ligation of succinate and CoA to form succinyl-CoA. The nature of the beta subunit determines the nucleotide specificity (By similarity).